TSPAN8 (Homo sapiens): relations recorded in Comparative Toxicogenomics Database
Pathway Commons computed the links between genes from records about chemicals. Many just mean that two genes share a chemical or a treatment in the cited papers.

TSPAN8 is affected by 17beta-estradiol [PMID 18191855]; 2,3,7,8-tetrachlorodibenzodioxine [PMID 15251184, 17942748, 20106945, 21632981, 23994337]; 5-fluorouracil [PMID 16391804]; CGP 52608 [PMID 28238834]; N(alpha)-methyl-L-tryptophan [PMID 31054353]; T-2 toxin [PMID 31863870]; aflatoxin B1 [PMID 21641981, 27153756, 30157460]; all-trans-retinoic acid [PMID 16012519, 23724009]; benzo[a]pyrene [PMID 27901495, 30157460]; benzo[e]pyrene [PMID 30157460]; bisphenol A [PMID 31601247]; copper(II) sulfate [PMID 19549813]; cyclosporin A [PMID 20106945, 21632981, 25562108]; dicrotophos [PMID 28302478]; fulvestrant [PMID 31601247]; irinotecan [PMID 16391804]; kojic acid [PMID 16595896]; leflunomide [PMID 28988120]; methapyrilene [PMID 30157460]; nickel atom [PMID 24768652, 25583101]; paracetamol [PMID 21420995, 22230336, 33387578]; propanal [PMID 26079696]; quercetin [PMID 21632981]; silicon dioxide [PMID 25895662]; sodium arsenite [PMID 34032870, 37682722].
TSPAN8 is affected by sulindac sulfide [PMID 16184548]; tris(2-butoxyethyl) phosphate [PMID 29024780]; valproic acid [PMID 29154799].
TSPAN8 is in a complex with RORA.